Pindolol
Canis lupus familiaris, Comparative Toxicogenomics Database, MeSH D010869

Interactions in context:
- Pindolol inhibits the reaction [Isoproterenol results in increased activity of REN protein] (PMID 6103674)

Effects on cell and tissue processes:
- Pindolol inhibits the reaction [Isoproterenol results in decreased regulation of blood pressure], in Blood Vessels (PMID 6103674)
- Pindolol results in decreased regulation of blood pressure, in Blood Vessels (PMID 6717613)
- Pindolol inhibits the reaction [Isoproterenol results in increased regulation of heart rate], in Heart (PMID 6103674)
- Pindolol results in increased regulation of heart rate, in Heart (PMID 6168853)
- Pindolol results in increased regulation of heart rate, in Heart Atria (PMID 6717613)
